# ACX6, putative acyl-CoA oxidase (Arabidopsis thaliana)

Lipid-related gene in the LIPID MAPS Proteome Database (LMP011171). Gene ID 837141. UniProt Q9LMI7.

Synonyms: acyl-CoA oxidase 6; T2D23.2; T2D23_2
EC Number: 1.3.3.6
Summary: Encodes a putative acyl-CoA oxidase. However, no transcripts have been detected for this gene and no altered phenotypes have been detected in plants mutant for this gene. This suggests that ACX6 does not significantly contribute to seedling beta-oxidation of fatty acids or indole-3-butyric acid in vivo.
Catalytic Activity: Acyl-CoA + O(2) = trans-2,3-dehydroacyl-CoA + H(2)O(2).
Cofactor: Name=FAD; Xref=ChEBI:CHEBI:57692; Evidence={ECO:0000250};
Function: Catalyzes the desaturation of acyl-CoAs to 2-trans- enoyl-CoAs. {ECO:0000250}.
Similarity: Belongs to the acyl-CoA oxidase family. {ECO:0000305}.
Subcellular Location: Peroxisome {ECO:0000305}.
KEGG pathways: Biosynthesis of unsaturated fatty acids; Peroxisome
GO function: acyl-CoA dehydrogenase activity (IEA); acyl-CoA oxidase activity (IEA); flavin adenine dinucleotide binding (IEA)
GO process: fatty acid beta-oxidation (IEA)
GO component: peroxisome (IEA)
Domains: Acyl-CoA dehydrogenase/oxidase C-terminal; Acyl-CoA dehydrogenase/oxidase, N-terminal and middle domain; Acyl-CoA oxidase; Acyl-CoA oxidase, C-terminal; Acyl-CoA oxidase/dehydrogenase, central domain